MIBiG BGC0002173: fumihopaside A, compound 3, 21-β-H-hopane-3beta, 22-diol

Organism: Aspergillus fumigatus A1163 (NCBI taxon 451804)
Biosynthetic class: terpene; saccharide
Locus: DS499598.1, positions 2415644-2423329
Annotation: completeness unknown, quality questionable.

Compounds
fumihopaside A: SMILES C[C@@](O)(C(=O)O)[C@H]1CC[C@@]2(C)[C@H]1CC[C@]1(C)[C@@H]2CC[C@@H]2[C@@]3(C)CC[C@H](O)[C@](C)(CO[C@H]4O[C@H](CO)[C@@H](O)[C@H](O)[C@H]4O)[C@@H]3CC[C@]21C; database ids npatlas:NPA026768, pubchem:146683187
compound 3: SMILES C[C@]12CC[C@H](C(C)(C)C(O)=O)[C@@H]1CC[C@@]3([C@@H]2CC[C@@H]4[C@]5(CC[C@@H]([C@](CO)([C@@H]5CC[C@]43C)C)O)C)C
21-β-H-hopane-3beta, 22-diol: SMILES C[C@]12CC[C@H](C(C)(C)O)[C@@H]1CC[C@@]3([C@@H]2CC[C@@H]4[C@]5(CC[C@@H](C(C)([C@@H]5CC[C@]43C)C)O)C)C

Genes, in cluster order
AFUB_071550 (EDP50814.1; 738 aa, - strand): squalene-hopene-cyclase, putative. predicted role: biosynthetic; domains terpene_cyclase
AFUB_071560 (EDP50815.1; 508 aa, + strand): cytochrome P450 oxidoreductase/alkane hydroxylase, putative. predicted role: biosynthetic, additional; domains p450
AFUB_071569 (EDP50816.1; 391 aa, + strand): capsule polysaccharide biosynthesis protein, putative
AFUB_071570 (EDP50817.1; 373 aa, - strand): hypothetical protein

References: PMID 30977375